Pathway figure: Graphic scheme of pathways shared by genes found in network analysis for progressive motility
Paper: Weighted single-step GWAS and gene network analysis reveal new candidate genes for semen traits in pigs. Daniele B. D. Marques, et al. Genet Sel Evol. 2018;50:40. PMC6080523, F4
Text mining of the figure suggests these Homo sapiens genes: PLA2G4A, HPGDS, PGF

Caption: Graphic scheme of pathways shared by genes found in network analysis for progressive motility. Only part of the cyclooxygenase pathway is presented. Cytosolic phospholipase A2 group IVA (PLA2G4A) is involved in cleaving arachidonic acid from phospholipids, preferentially (I). Then, the free arachidonic acid is metabolized to produce eicosanoids (including prostaglandins) in the process known as cyclooxygenase pathway (II–V). The genes prostaglandin-endoperoxide synthase 2 (PTGS2/COX-2, number II) and hematopoietic prostaglandin D synthase (HPGDS, number III) are involved in this pathway. The COX-2 enzymes catalyze prostaglandin H2 (PGH2) synthesis from arachidonic acid (II), providing PGH2 for the action of HPGDS (III) and production of prostaglandin D2 (PGD2) in testes interstitial mast cells. PGH2 can also be converted into prostaglandin E2 (PGE2, number IV) and prostaglandin F2α (PGF2α, number V)
